beta-Alanine
Salmo salar, Comparative Toxicogenomics Database, MeSH D015091

Effects on cell and tissue processes:
- [Dichlorodiphenyl Dichloroethylene affects regulation of nucleotide metabolic process] which results in decreased abundance of beta-Alanine, in Hepatocytes, Cells, Cultured (PMID 29148584)
